Data on one enzyme class from the literature (BRENDA) (part 4 of 8)

KM (continued):
- 0.13 mM for phenazine methosulfate (pH 8.8, 25°C); Pseudomonas fluorescens [Matsushita 1982a]
- 0.148 mM for ubiquinone Q1 (membrane-bound enzyme form); Acinetobacter calcoaceticus [Matsushita 1989c]
- 0.156 mM for N-methylphenazonium methyl sulfate (pH 8.5, reaction with D-xylose); Acinetobacter calcoaceticus [Oubrie 1999b]
- 0.178 mM for N-methylphenazonium methyl sulfate (pH 8.5, reaction with D-glucose); Acinetobacter calcoaceticus [Oubrie 1999b]
- 0.178 mM for ubiquinone Q1 (soluble enzyme form); Acinetobacter calcoaceticus [Matsushita 1989c]
- 0.21 mM for D-glucose (at pH 5.0 and 45°C); Arthrobacter globiformis [Xue 2015]
- 0.22 mM for N-methylphenazonium methyl sulfate (pH 8.5, reaction with D-fucose); Acinetobacter calcoaceticus [Oubrie 1999b]
- 0.23 mM for D-glucose (pH 8.5, reaction with 2,6-dichlorophenolindophenol as electron acceptor); Acinetobacter calcoaceticus [Oubrie 1999b]
- 0.268 mM for N-ethylphenazonium ethyl sulfate (pH 8.5, reaction with D-xylose); Acinetobacter calcoaceticus [Oubrie 1999b]
- 0.278 mM for N-ethylphenazonium ethyl sulfate (pH 8.5, reaction with D-glucose); Acinetobacter calcoaceticus [Oubrie 1999b]
- 0.291 mM for N-ethylphenazonium ethyl sulfate (pH 8.5, reaction with D-fucose); Acinetobacter calcoaceticus [Oubrie 1999b]
- 0.292 mM for N-ethylphenazonium ethyl sulfate (pH 8.5, reaction with L-arabinose); Acinetobacter calcoaceticus [Oubrie 1999b]
- 0.3 mM for D-glucose; Acinetobacter calcoaceticus [Heuberger 2000]
- 0.3 mM for D-glucose (pH 7.0, mutant enzyme E277G); Acinetobacter calcoaceticus [Igarashi 1999]
- 0.34 mM for D-xylose (at pH 5.0 and 45°C); Arthrobacter globiformis [Xue 2015]
- 0.362 mM for N-methylphenazonium methyl sulfate (pH 8.5, reaction with 2-deoxy-D-glucose); Acinetobacter calcoaceticus [Oubrie 1999b]
- 0.4 mM for N-methylphenazonium methyl sulfate (with D-glucose as cosubstrate, at pH 5.0 and 45°C); Arthrobacter globiformis [Xue 2015]
- 0.41 mM for D-glucose (pH 5.5, 30°C); Pseudomonas taetrolens [Oh 2020]
- 0.46 mM for D-galactose (at pH 5.0 and 45°C); Arthrobacter globiformis [Xue 2015]
- 0.46 mM for maltose (pH 5.5, 30°C); Pseudomonas taetrolens [Oh 2020]
- 0.47 mM for D-glucose (pH 6.0, 25°C, reaction with 2,6-dichlorophenolindophenol); Pseudomonas fluorescens [Matsushita 1982a]
- 0.5 mM for 2-deoxy-D-glucose (at pH 7.0 and 25°C); Gluconacetobacter diazotrophicus [Sara-Paez 2015]
- 0.54 mM for cellobiose (pH 5.5, 30°C); Pseudomonas taetrolens [Oh 2020]
- 0.56 mM for N,N,N,N-tetramethyl-o-phenylenediamine (pH 8.8, 25°C); Pseudomonas fluorescens [Matsushita 1982a]
- 0.59 mM for maltose (at pH 5.0 and 45°C); Arthrobacter globiformis [Xue 2015]
- 0.6 mM for D-galactose (pH 5.5, 30°C); Pseudomonas taetrolens [Oh 2020]
- 0.63 mM for lactose (pH 5.5, 30°C); Pseudomonas taetrolens [Oh 2020]
- 0.66 mM for lactose; Acinetobacter calcoaceticus [Heuberger 2000]
- 0.67 mM for D-xylose (pH 5.5, 30°C); Pseudomonas taetrolens [Oh 2020]
- 0.69 mM for ferricyanide (pH 8.8, 25°C); Pseudomonas fluorescens [Matsushita 1982a]
- 0.73 mM for 4-(4-ferrocenylimino-methyl)phenol (s-GDH); Acinetobacter calcoaceticus [Laurinavicius 2003]
- 0.78 mM for pyrroloquinoline quinone; Acinetobacter calcoaceticus [Dokter 1986]
- 0.8 mM for D-glucose (25°C, mutant enzyme D730 N); Escherichia coli [Yamada 1998]
- 0.8 mM for D-glucose (pH 7.0, 25°C, mutant enzyme N607A); Escherichia coli [Elias 2000]
- 0.83 mM for 4-ferrocenylphenol (m-GDH); Erwinia sp. [Laurinavicius 2003]
- 0.83 mM for sucrose (pH 5.5, 30°C); Pseudomonas taetrolens [Oh 2020]
- 0.89 mM for 4-ferrocenylnitrophenol (s-GDH); Acinetobacter calcoaceticus [Laurinavicius 2003]
- 0.9 mM for D-glucose (pH 7.0, 25°C, wild-type enzyme); Escherichia coli [Elias 2000]
- 0.91 mM for D-glucose (25°C, wild-type enzyme); Escherichia coli [Yamada 1998]
- 0.95 mM for D-glucose (wild-type enzyme); Escherichia coli [Elias 2001]
- 0.98 mM for D-glucose (C-terminal periplasmic domain of glucose dehydrogenase); Escherichia coli [Elias 2001]
- 1 mM for 4-ferrocenylphenol (s-GDH); Acinetobacter calcoaceticus [Laurinavicius 2003]
- 1 mM for D-glucose (25°C, mutant enzyme S357L); Escherichia coli [Yamada 1998]
- 1.2 mM for D-glucose (mutant E277N); Acinetobacter calcoaceticus [Igarashi 1999]
- 1.2 mM for D-glucose (pH 7.0, 25°C, mutant W404A); Escherichia coli [Elias 2000]
- 1.3 mM for 6-deoxy-D-glucose (wild-type enzyme); Escherichia coli [Cozier 1999]
- 1.3 mM for D-glucose (25°C, mutant enzyme H775R); Escherichia coli [Yamada 1998]
- 1.4 mM for D-glucose (25°C, mutant enzyme G689D); Escherichia coli [Yamada 1998]
- 1.4 mM for D-glucose (pH 7.0, 25°C, mutant K493A); Escherichia coli [Elias 2000]
- 1.5 mM for D-allose; Acinetobacter calcoaceticus [Dokter 1987]
- 1.5 mM for D-glucose (mutant enzyme E277A); Acinetobacter calcoaceticus [Igarashi 1999]
- 1.5 mM for D-glucose (pH 7.0, 25°C, mutant K493R); Escherichia coli [Elias 2000]
- 1.6 mM for 2,6-dichlorophenolindophenol (pH 8.8, 25°C); Pseudomonas fluorescens [Matsushita 1982a]
- 1.6 mM for 2-deoxy-D-glucose (wild-type enzyme); Escherichia coli [Cozier 1999]
- 1.7 mM for D-glucose; Acinetobacter calcoaceticus [Dokter 1987]
- 1.9 mM for phenazine methosulfate (soluble enzyme form); Acinetobacter calcoaceticus [Matsushita 1989b, Matsushita 1989c]
- 10 mM for D-glucose (pH 7.0, 25°C, mutant H262A); Escherichia coli [Elias 2000]
- 10 mM for maltose (recombinant wild-type enzyme, pH 7.0, 25°C); Acinetobacter calcoaceticus [Koh 2003]
- 10.6 mM for D-glucose (mutant enzyme Q219N/F220K, in 42 mM sodium phosphate buffer pH 7.5 at 37°C); Sorangium cellulosum [Hofer 2011]
- 10.8 mM for 3-deoxy-D-glucose (wild-type enzyme); Escherichia coli [Cozier 1999]
- 100 mM for L-Lyxose (wild-type enzyme); Escherichia coli [Cozier 1999]
- 11 mM for D-glucose (mutant enzyme Q126E, in 42 mM sodium phosphate buffer pH 7.5 at 37°C); Sorangium cellulosum [Hofer 2011]
- 11 mM for maltose (recombinant tagged enzyme, pH 7.0, 25°C); Acinetobacter calcoaceticus [Koh 2003]
- 11.3 mM for D-glucose (mutant enzyme Q219E/F220E, in 42 mM sodium phosphate buffer pH 7.5 at 37°C); Sorangium cellulosum [Hofer 2011]
- 110 mM for D-ribose (wild-type enzyme); Escherichia coli [Cozier 1999]
- 116 mM for D-mannose (recombinant wild-type enzyme with bound Mg2+, pH 6.5, 25°C); Escherichia coli [James 2003]
- 12 mM for D-fucose (pH 8.5, reaction with N-methylphenazonium methyl sulfate as electron acceptor); Acinetobacter calcoaceticus [Oubrie 1999b]
- 12 mM for D-glucose (pH 7.0, 25°C, mutant D466N); Escherichia coli [Elias 2000]
- 12 mM for D-xylose (pH 8.5, reaction with N-methylphenazonium methyl sulfate as electron acceptor); Acinetobacter calcoaceticus [Oubrie 1999b]
- 12 mM for lactose (pH 7.0, 25°C, linked dimeric enzyme); Escherichia coli [Sode 1999]
- 12.3 mM for D-glucose (N462H mutant isozyme PQQGDH-B, pH 7.0, 25°C); Escherichia coli [Sode 2002]
- 12.5 mM for D-glucose (N452T mutant isozyme PQQGDH-B, pH 7.0, 25°C); Escherichia coli [Sode 2002]
- 12.5 mM for D-glucose (recombinant mutant N452T, pH 7.0); Acinetobacter calcoaceticus [Igarashi 2004a]
- 13 mM for maltose (recombinant chimeric mutant enzyme, pH 7.0); Acinetobacter calcoaceticus [Igarashi 2004b]
- 13 mM for maltose (recombinant triple mutant enzyme, pH 7.0, 25°C); Acinetobacter calcoaceticus [Koh 2003]
- 13.6 mM for 2-deoxy-D-glucose; Acinetobacter calcoaceticus [Dokter 1987]
- 14 mM for cellobiose (recombinant wild-type isozyme PQQGDH-B and mutant N452T, pH 7.0); Acinetobacter calcoaceticus [Igarashi 2004a]
- 14 mM for maltose (recombinant Arg-tagged enzyme, pH 7.0); Acinetobacter calcoaceticus [Igarashi 2004b]
- 14.3 mM for D-xylose (pH 7.0, wild-type enzyme); Acinetobacter calcoaceticus [Igarashi 1999]
- 14.3 mM for lactose (pH 7.0, wild-type enzyme); Acinetobacter calcoaceticus [Igarashi 1999]
- 14.3 mM for maltose (pH 7.0, mutant enzyme E277K); Acinetobacter calcoaceticus [Igarashi 1999]
- 145 mM for D-galactose (recombinant mutant D167E/N452T, pH 7.0); Acinetobacter calcoaceticus [Igarashi 2004a]
- 15 mM for maltose (recombinant cytochrome c-fusion protein, pH 7.0); Acinetobacter calcoaceticus [Okuda 2004]
- 15.7 mM for D-glucose (pH 7.0, mutant enzyme N279H); Acinetobacter calcoaceticus [Igarashi 1999]
- 150 mM for maltotriose; Escherichia coli [Southall 2006]
- 154 mM for D-glucose (recombinant mutant H168Q, pH 7.0); Acinetobacter calcoaceticus [Igarashi 2004a]
- 156 mM for maltose (recombinant mutant D167E, pH 7.0); Acinetobacter calcoaceticus [Igarashi 2004a]
- 16 mM for cellobiose (recombinant mutant D167E/N452T, pH 7.0); Acinetobacter calcoaceticus [Igarashi 2004a]
- 16 mM for D-glucose (recombinant mutant T416V/T417V, pH 7.0, 25°C); Acinetobacter calcoaceticus [Tanaka 2005]
- 16 mM for maltose (N462H mutant isozyme PQQGDH-B, pH 7.0, 25°C); Escherichia coli [Sode 2002]
- 16 mM for maltose (recombinant mutant D167E/N452T, pH 7.0); Acinetobacter calcoaceticus [Igarashi 2004a]
- 166 mM for D-ribose (recombinant wild-type enzyme with bound Mg2+, pH 6.5, 25°C); Escherichia coli [James 2003]
- 17 mM for cellobiose (recombinant mutant D167E, pH 7.0); Acinetobacter calcoaceticus [Igarashi 2004a]
- 17 mM for D-xylose (recombinant wild-type enzyme with bound Mg2+, pH 6.5, 25°C); Escherichia coli [James 2003]
- 17.5 mM for D-galactose (recombinant wild-type enzyme with bound Mg2+, pH 6.5, 25°C); Escherichia coli [James 2003]
- 17.7 mM for D-melibiose (wild-type enzyme); Escherichia coli [Cozier 1999]
- 170 mM for maltose; Escherichia coli [Southall 2006]
- 18 mM for L-arabinose (pH 8.5, reaction with N-methylphenazonium methyl sulfate as electron acceptor); Acinetobacter calcoaceticus [Oubrie 1999b]
- 18 mM for lactose (N462H mutant isozyme PQQGDH-B, pH 7.0, 25°C); Escherichia coli [Sode 2002]
- 18.9 mM for lactose (recombinant wild-type isozyme PQQGDH-B, pH 7.0); Acinetobacter calcoaceticus [Igarashi 2004a]
- 18.9 mM for lactose (wild-type isozyme PQQGDH-B, pH 7.0, 25°C); Escherichia coli [Sode 2002]
- 182 mM for allose (recombinant mutant D167E/N452T, pH 7.0); Acinetobacter calcoaceticus [Igarashi 2004a]
- 19 mM for D-galactose (pH 8.5, reaction with N-methylphenazonium methyl sulfate as electron acceptor); Acinetobacter calcoaceticus [Oubrie 1999b]
- 19 mM for D-mannose; Acinetobacter calcoaceticus [Dokter 1987]
- 19 mM for L-arabinose (pH 8.5, reaction with N-ethylphenazonium ethyl sulfate as electron acceptor); Acinetobacter calcoaceticus [Oubrie 1999b]
- 19 mM for lactose (recombinant cytochrome c-fusion protein, pH 7.0); Acinetobacter calcoaceticus [Okuda 2004]
- 193 mM for D-glucose (recombinant mutant H168C, pH 7.0); Acinetobacter calcoaceticus [Igarashi 2004a]
- 198 mM for 3-O-methyl-D-glucose (recombinant mutant D167E/N452T, pH 7.0); Acinetobacter calcoaceticus [Igarashi 2004a]
- 199 mM for allose (recombinant mutant D167E, pH 7.0); Acinetobacter calcoaceticus [Igarashi 2004a]
- 2 mM for D-galactose (recombinant wild-type enzyme, pH 7.0, 25°C); Acinetobacter calcoaceticus [Koh 2003]
- 2 mM for D-glucose (pH 7.0, 21°C, mutant W404F); Escherichia coli [Elias 2000]
- 2-3 mM for 3-O-methyl-D-glucose (recombinant Arg-tagged enzyme, pH 7.0); Acinetobacter calcoaceticus [Igarashi 2004b]
- 2-3 mM for D-glucose (recombinant Arg-tagged enzyme, pH 7.0); Acinetobacter calcoaceticus [Igarashi 2004b]
- 2-3 mM for D-glucose (recombinant cytochrome c-fusion protein, pH 7.0); Acinetobacter calcoaceticus [Okuda 2004]
- 2.1 mM for D-glucose (wild-type enzyme); Escherichia coli [Cozier 1999]
- 2.4 mM for D-glucose (wild type enzyme, in 42 mM sodium phosphate buffer pH 7.5 at 37°C); Sorangium cellulosum [Hofer 2011]
- 2.43 mM for 4-(4-ferrocenylimino-methyl)phenol (m-GDH); Erwinia sp. [Laurinavicius 2003]
- 2.5 mM for D-allose (wild-type enzyme); Escherichia coli [Cozier 1999]
- 2.5 mM for D-glucose (pH 7.0, mutant enzyme E277V); Acinetobacter calcoaceticus [Igarashi 1999]
- 2.7 mM for D-galactose (N462H mutant isozyme PQQGDH-B, pH 7.0, 25°C); Escherichia coli [Sode 2002]
- 2.71 mM for D-glucose (recombinant enzyme, at pH 7.5 and 28°C); Pseudomonas putida [An 2016]
- 2.73 mM for 4-ferrocenylnitrophenol (m-GDH); Erwinia sp. [Laurinavicius 2003]
- 2.8 mM for D-glucose (recombinant wild-type enzyme with bound Mg2+, pH 6.5, 25°C); Escherichia coli [James 2003]
- 20 mM for D-glucose (pH 7.0, 25°C, linked dimeric enzyme); Escherichia coli [Sode 1999]
- 20 mM for D-glucose (recombinant wild-type enzyme and mutants N340F/Y418F and N340F/Y418I, pH 7.0, 25°C); Acinetobacter calcoaceticus [Tanaka 2005]
- 20 mM for lactose (recombinant Arg-tagged enzyme, and recombinant chimeric mutant enzyme, pH 7.0); Acinetobacter calcoaceticus [Igarashi 2004b]
- 21 mM for allose (pH 7.0, mutant enzyme E277K); Acinetobacter calcoaceticus [Igarashi 1999]
- 22 mM for 2-deoxy-D-glucose (pH 8.5, reaction with N-methylphenazonium methyl sulfate as electron acceptor); Acinetobacter calcoaceticus [Oubrie 1999b]
- 22 mM for 3-O-methyl-D-glucose (recombinant chimeric mutant enzyme, pH 7.0); Acinetobacter calcoaceticus [Igarashi 2004b]
- 22 mM for D-glucose; Acinetobacter calcoaceticus [Dokter 1986]
- 22 mM for D-glucose (recombinant chimeric mutant enzyme, pH 7.0); Acinetobacter calcoaceticus [Igarashi 2004b]
- 22 mM for D-mannose (pH 7.0, wild-type enzyme and mutant enzyme E277K); Acinetobacter calcoaceticus [Igarashi 1999]
- 22 mM for D-xylose (wild-type enzyme); Escherichia coli [Cozier 1999]
- 22.6 mM for D-glucose (mutant enzyme Q126S, in 42 mM sodium phosphate buffer pH 7.5 at 37°C); Sorangium cellulosum [Hofer 2011]
- 24 mM for D-glucose (pH 7.0, mutant enzyme D275E and D276E); Acinetobacter calcoaceticus [Igarashi 1999]
- 24.5 mM for D-glucose (soluble enzyme); Acinetobacter calcoaceticus [Matsushita 1989b, Matsushita 1989c]
- 25 mM for D-glucose (recombinant triple mutant enzyme, pH 7.0, 25°C); Acinetobacter calcoaceticus [Koh 2003]
- 25 mM for D-glucose (recombinant wild-type isozyme PQQGDH-B, pH 7.0); Acinetobacter calcoaceticus [Igarashi 2004a]
- 25 mM for D-glucose (wild-type isozyme PQQGDH-B, pH 7.0, 25°C); Escherichia coli [Sode 2002]
- 25 mM for lactose (recombinant wild-type enzyme, pH 7.0, 25°C); Acinetobacter calcoaceticus [Koh 2003]
- 26 mM for D-glucose (pH 7.0, wild-type enzyme); Acinetobacter calcoaceticus [Igarashi 1999]
- 26 mM for lactose (recombinant tagged enzyme, pH 7.0, 25°C); Acinetobacter calcoaceticus [Koh 2003]
- 26 mM for maltose (recombinant wild-type isozyme PQQGDH-B, pH 7.0); Acinetobacter calcoaceticus [Igarashi 2004a]
- 26 mM for maltose (wild-type isozyme PQQGDH-B, pH 7.0, 25°C); Escherichia coli [Sode 2002]
- 26.7 mM for lactose (soluble enzyme); Acinetobacter calcoaceticus [Matsushita 1989b, Matsushita 1989c]
- 27 mM for 3-O-methyl-D-glucose (pH 7.0, mutant enzyme E277K); Acinetobacter calcoaceticus [Igarashi 1999]
- 27 mM for D-glucose (recombinant wild-type enzyme and tagged enzyme, pH 7.0, 25°C); Acinetobacter calcoaceticus [Koh 2003]
- 27 mM for melibiose; Acinetobacter calcoaceticus [Heuberger 2000]
- 27.6 mM for 3-O-methyl-D-glucose (N452T mutant isozyme PQQGDH-B, pH 7.0, 25°C); Escherichia coli [Sode 2002]
- 27.6 mM for 3-O-methyl-D-glucose (recombinant mutant N452T, pH 7.0); Acinetobacter calcoaceticus [Igarashi 2004a]
- 28.7 mM for 3-O-methyl-D-glucose (recombinant wild-type isozyme PQQGDH-B, pH 7.0); Acinetobacter calcoaceticus [Igarashi 2004a]
- 28.7 mM for 3-O-methyl-D-glucose (wild-type isozyme PQQGDH-B, pH 7.0, 25°C); Escherichia coli [Sode 2002]
- 28.8 mM for 3-O-methyl-D-glucose (N462H mutant isozyme PQQGDH-B, pH 7.0, 25°C); Escherichia coli [Sode 2002]
- 29 mM for D-allose (pH 7.0, wild-type enzyme); Acinetobacter calcoaceticus [Igarashi 1999]
- 3 mM for D-glucose (pH 7.0, 25°C, mutant D466E); Escherichia coli [Elias 2000]
- 3.3 mM for D-glucose; Acinetobacter calcoaceticus [Geiger 1986]
- 3.5 mM for 2-deoxy-D-glucose (recombinant wild-type enzyme with bound Mg2+, pH 6.5, 25°C); Escherichia coli [James 2003]
- 3.5 mM for D-galactose; Acinetobacter calcoaceticus [Dokter 1987]
- 3.7 mM for D-galactose (N452T mutant isozyme PQQGDH-B, pH 7.0, 25°C); Escherichia coli [Sode 2002]
- 3.7 mM for D-galactose (recombinant mutant N452T, pH 7.0); Acinetobacter calcoaceticus [Igarashi 2004a]
- 30.9 mM for maltose (pH 7.0, wild-type enzyme); Acinetobacter calcoaceticus [Igarashi 1999]
- 31 mM for L-arabinose (recombinant wild-type enzyme with bound Mg2+, pH 6.5, 25°C); Escherichia coli [James 2003]
- 32 mM for 2-deoxy-D-glucose (mutant enzyme H262); Escherichia coli [Cozier 1999]
- 32.5 mM for allose (N462H mutant isozyme PQQGDH-B, pH 7.0, 25°C); Escherichia coli [Sode 2002]
- 33.6 mM for lactose (N452T mutant isozyme PQQGDH-B, pH 7.0, 25°C); Escherichia coli [Sode 2002]
- 33.6 mM for lactose (recombinant mutant N452T, pH 7.0); Acinetobacter calcoaceticus [Igarashi 2004a]
- 34 mM for allose (recombinant Arg-tagged enzyme, pH 7.0); Acinetobacter calcoaceticus [Igarashi 2004b]
- 34 mM for D-xylose (pH 7.0, mutant enzyme E277K); Acinetobacter calcoaceticus [Igarashi 1999]
- 35.5 mM for allose (recombinant wild-type isozyme PQQGDH-B, pH 7.0); Acinetobacter calcoaceticus [Igarashi 2004a]
- 35.5 mM for allose (wild-type isozyme PQQGDH-B, pH 7.0, 25°C); Escherichia coli [Sode 2002]
- 36 mM for allose (recombinant chimeric mutant enzyme, pH 7.0); Acinetobacter calcoaceticus [Igarashi 2004b]
- 36 mM for lactose (recombinant triple mutant enzyme, pH 7.0, 25°C); Acinetobacter calcoaceticus [Koh 2003]
- 38.7 mM for allose (N452T mutant isozyme PQQGDH-B, pH 7.0, 25°C); Escherichia coli [Sode 2002]
- 38.7 mM for allose (recombinant mutant N452T, pH 7.0); Acinetobacter calcoaceticus [Igarashi 2004a]
- 39 mM for D-galactose (wild-type enzyme); Escherichia coli [Cozier 1999]
- 390 mM for D-fructose (in 50 mM Bis-Tris propane (pH 8.0), at 50°C); Pyrobaculum aerophilum [Sakuraba 2010]
- 390 mM for D-galactose (in 50 mM Bis-Tris propane (pH 8.0), at 50°C); Pyrobaculum aerophilum [Sakuraba 2010]
- 4 mM for D-galactose (recombinant tagged enzyme, pH 7.0, 25°C); Acinetobacter calcoaceticus [Koh 2003]
- 4 mM for D-glucose (pH 8.5, reaction with N-methylphenazonium methyl sulfate or N-ethylphenazonium ethal sulfate as electron acceptor); Acinetobacter calcoaceticus [Oubrie 1999b]
- 4.2 mM for D-glucose; Acinetobacter calcoaceticus [Matsushita 1989b]
- 4.2 mM for D-glucose (membrane-bound enzyme form); Acinetobacter calcoaceticus [Matsushita 1989c]
- 4.3 mM for D-glucose (pH 7.0, mutant enzyme E277Q); Acinetobacter calcoaceticus [Igarashi 1999]
- 4.91 mM for D-glucose (native enzyme, at pH 7.5 and 28°C); Pseudomonas putida [An 2016]
- 40 mM for D-galactose (at pH 7.0 and 25°C); Gluconacetobacter diazotrophicus [Sara-Paez 2015]
- 40 mM for D-ribose; Acinetobacter calcoaceticus [Dokter 1987]
- 400 mM for D-glucose; Escherichia coli [Southall 2006]
- 41 mM for 3-O-methyl-D-glucose (recombinant wild-type enzyme, pH 7.0, 25°C); Acinetobacter calcoaceticus [Koh 2003]
- 41.4 mM for D-glucose (mutant enzyme Q126R, in 42 mM sodium phosphate buffer pH 7.5 at 37°C); Sorangium cellulosum [Hofer 2011]
- 46 mM for 3-O-methyl-D-glucose (pH 7.0, wild-type enzyme); Acinetobacter calcoaceticus [Igarashi 1999]
- 46 mM for L-arabinose (wild-type enzyme); Escherichia coli [Cozier 1999]
- 46.5 mM for maltose (N452T mutant isozyme PQQGDH-B, pH 7.0, 25°C); Escherichia coli [Sode 2002]
- 46.5 mM for maltose (recombinant mutant N452T, pH 7.0); Acinetobacter calcoaceticus [Igarashi 2004a]
- 460 mM for D-glucose (mutant enzyme H262Y); Escherichia coli [Cozier 1999]
- 48 mM for D-glucose (recombinant mutant D167E/N452T, pH 7.0); Acinetobacter calcoaceticus [Igarashi 2004a]
- 5 mM for D-fucose (pH 8.5, reaction with N-ethylphenazonium ethyl sulfate as electron acceptor); Acinetobacter calcoaceticus [Oubrie 1999b]
- 5 mM for D-galactose (recombinant triple mutant enzyme, pH 7.0, 25°C); Acinetobacter calcoaceticus [Koh 2003]
- 5.3 mM for D-galactose (recombinant wild-type isozyme PQQGDH-B, pH 7.0); Acinetobacter calcoaceticus [Igarashi 2004a]
- 5.3 mM for D-galactose (wild-type isozyme PQQGDH-B, pH 7.0, 25°C); Escherichia coli [Sode 2002]
- 5.5 mM for D-xylose; Acinetobacter calcoaceticus [Dokter 1987]
- 5.9 mM for D-glucose (pH 8.5, reaction with Wurster Blue as electron acceptor); Acinetobacter calcoaceticus [Oubrie 1999b]
- 5.9 mM for D-glucose (recombinant Strep-tagged enzyme, pH 6.0, 25°C); Gluconobacter oxydans [Meyer 2013]
- 500 mM for D-xylose (in 50 mM Bis-Tris propane (pH 8.0), at 50°C); Pyrobaculum aerophilum [Sakuraba 2010]
- 53 mM for 3-O-methyl-D-glucose (recombinant tagged enzyme, pH 7.0, 25°C); Acinetobacter calcoaceticus [Koh 2003]
- 55 mM for D-glucose (recombinant mutant D167E, pH 7.0); Acinetobacter calcoaceticus [Igarashi 2004a]
- 55 mM for lactose (recombinant mutant D167E/N452T, pH 7.0); Acinetobacter calcoaceticus [Igarashi 2004a]
- 56 mM for 3-O-methyl-D-glucose (recombinant triple mutant enzyme, pH 7.0, 25°C); Acinetobacter calcoaceticus [Koh 2003]
- 6.8 mM for D-galactose (pH 7.0, wild-type enzyme and mutant enzyme E277K); Acinetobacter calcoaceticus [Igarashi 1999]
- 600 mM for maltose (in 50 mM Bis-Tris propane (pH 8.0), at 50°C); Pyrobaculum aerophilum [Sakuraba 2010]
- 63 mM for allose (recombinant wild-type enzyme, pH 7.0, 25°C); Acinetobacter calcoaceticus [Koh 2003]
- 680 mM for D-glucose (in 50 mM Bis-Tris propane (pH 8.0), at 50°C); Pyrobaculum aerophilum [Sakuraba 2010]
- 7 mM for D-glucose (pH 7.0, mutant enzyme I278F); Acinetobacter calcoaceticus [Igarashi 1999]
- 7 mM for D-xylose (pH 8.5, reaction with N-ethylphenazonium ethyl sulfate as electron acceptor); Acinetobacter calcoaceticus [Oubrie 1999b]
- 7.2 mM for D-glucose (mutant enzyme Q219K/F220C, in 42 mM sodium phosphate buffer pH 7.5 at 37°C); Sorangium cellulosum [Hofer 2011]
- 7.4 mM for D-glucose (pH 7.0, mutant enzyme E277D); Acinetobacter calcoaceticus [Igarashi 1999]
- 7.5 mM for lactose (pH 7.0, mutant enzyme E277K); Acinetobacter calcoaceticus [Igarashi 1999]
- 7.6 mM for D-glucose (mutant enzyme Q219K/F220K, in 42 mM sodium phosphate buffer pH 7.5 at 37°C); Sorangium cellulosum [Hofer 2011]
- 7.7 mM for D-glucose (pH 7.0, mutant enzyme E277H); Acinetobacter calcoaceticus [Igarashi 1999]
- 75 mM for allose (recombinant tagged enzyme, pH 7.0, 25°C); Acinetobacter calcoaceticus [Koh 2003]
- 76 mM for allose (recombinant triple mutant enzyme, pH 7.0, 25°C); Acinetobacter calcoaceticus [Koh 2003]
- 77 mM for lactose (recombinant mutant D167E, pH 7.0); Acinetobacter calcoaceticus [Igarashi 2004a]
- 78 mM for D-mannose (wild-type enzyme); Escherichia coli [Cozier 1999]
- 79 mM for 3-O-methyl-D-glucose (recombinant wild-type enzyme with bound Mg2+, pH 6.5, 25°C); Escherichia coli [James 2003]
- 79 mM for 3-O-methyl-D-glucose (wild-type enzyme); Escherichia coli [Cozier 1999]
- 8 mM for D-galactose (recombinant Arg-tagged enzyme, pH 7.0); Acinetobacter calcoaceticus [Igarashi 2004b]
- 8.3 mM for D-fucose (wild-type enzyme); Escherichia coli [Cozier 1999]
- 8.8 mM for D-glucose (pH 7.0, mutant enzyme E277K); Acinetobacter calcoaceticus [Igarashi 1999]
- 8.9 mM for D-glucose (pH 7.0, mutant enzyme E277K); Acinetobacter calcoaceticus [Igarashi 1999]
- 810 mM for D-allose (mutant enzyme H262Y); Escherichia coli [Cozier 1999]
- 88 mM for 2-deoxy-D-glucose (pH 7.0, mutant enzyme E277K); Acinetobacter calcoaceticus [Igarashi 1999]
- 9 mM for D-galactose (recombinant chimeric mutant enzyme, pH 7.0); Acinetobacter calcoaceticus [Igarashi 2004b]
- 9.5 mM for 2-amino-D-glucose (wild-type enzyme); Escherichia coli [Cozier 1999]
- 90 mM for 2-deoxy-D-glucose (pH 7.0, wild-type enzyme); Acinetobacter calcoaceticus [Igarashi 1999]
- 910 mM for D-mannose (in 50 mM Bis-Tris propane (pH 8.0), at 50°C); Pyrobaculum aerophilum [Sakuraba 2010]
- 99 mM for 3-O-methyl-D-glucose (recombinant mutant D167E, pH 7.0); Acinetobacter calcoaceticus [Igarashi 2004a]

kcat:
- 0.8 s-1 for D-glucose (recombinant mutant H168Q, pH 7.0); Acinetobacter calcoaceticus [Igarashi 2004a]
- 1002 s-1 for maltose (N452T mutant isozyme PQQGDH-B, pH 7.0, 25°C); Escherichia coli [Sode 2002]
- 1002 s-1 for maltose (recombinant mutant N452T, pH 7.0); Acinetobacter calcoaceticus [Igarashi 2004a]
- 1020 s-1 for maltose (pH 7.0, mutant enzyme E277K); Acinetobacter calcoaceticus [Igarashi 1999]
- 1022 s-1 for maltose (pH 7.5, 70°C, wild-type enzyme); Thermus thermophilus [Kim 2016]
- 1035 s-1 for allose (N462H mutant isozyme PQQGDH-B, pH 7.0, 25°C); Escherichia coli [Sode 2002]
- 1038 s-1 for lactose (N452T mutant isozyme PQQGDH-B, pH 7.0, 25°C); Escherichia coli [Sode 2002]
- 1038 s-1 for lactose (recombinant mutant N452T, pH 7.0); Acinetobacter calcoaceticus [Igarashi 2004a]
- 104 s-1 for D-glucosamine (pH 7.5, 70°C, mutant enzyme Y156A); Thermus thermophilus [Kim 2016]
- 1042 s-1 for D-cellobiose (pH 7.5, 70°C, wild-type enzyme); Thermus thermophilus [Kim 2016]
- 1054 s-1 for D-glucose (pH 7.5, 70°C, wild-type enzyme); Thermus thermophilus [Kim 2016]
- 1060 s-1 for 2-deoxy-D-glucose (pH 7.0, mutant enzyme E277K); Acinetobacter calcoaceticus [Igarashi 1999]
- 1060 s-1 for cellobiose (recombinant mutant D167E, pH 7.0); Acinetobacter calcoaceticus [Igarashi 2004a]
- 1064 s-1 for 3-O-methyl-D-glucose (N462H mutant isozyme PQQGDH-B, pH 7.0, 25°C); Escherichia coli [Sode 2002]
- 1073 s-1 for cellobiose (recombinant mutant N452T, pH 7.0); Acinetobacter calcoaceticus [Igarashi 2004a]
- 1114 s-1 for D-glucose (mutant enzyme Q219K/F220K, in 42 mM sodium phosphate buffer pH 7.5 at 37°C); Sorangium cellulosum [Hofer 2011]
- 1141 s-1 for 2-deoxy-D-glucose (pH 7.5, 70°C, wild-type enzyme); Thermus thermophilus [Kim 2016]
- 117 s-1 for D-glucosamine (pH 7.5, 70°C, mutant enzyme Y156K); Thermus thermophilus [Kim 2016]
- 1193 s-1 for D-glucose (recombinant mutant D167E/N452T, pH 7.0); Acinetobacter calcoaceticus [Igarashi 2004a]
- 121 s-1 for D-galactose (pH 7.0, wild-type enzyme); Acinetobacter calcoaceticus [Igarashi 1999]
- 121.5 s-1 for D-glucose (mutant enzyme Q219K/F220C, in 42 mM sodium phosphate buffer pH 7.5 at 37°C); Sorangium cellulosum [Hofer 2011]
- 123 s-1 for ethanol (pH 7.5, 70°C, wild-type enzyme); Thermus thermophilus [Kim 2016]
- 1253 s-1 for 3-O-methyl-D-glucose (N452T mutant isozyme PQQGDH-B, pH 7.0, 25°C); Escherichia coli [Sode 2002]
- 1253 s-1 for 3-O-methyl-D-glucose (recombinant mutant N452T, pH 7.0); Acinetobacter calcoaceticus [Igarashi 2004a]
- 128 s-1 for 2-deoxy-D-glucose (pH 7.5, 70°C, mutant enzyme Y156K); Thermus thermophilus [Kim 2016]
- 1355 s-1 for cellobiose (recombinant wild-type isozyme PQQGDH-B, pH 7.0); Acinetobacter calcoaceticus [Igarashi 2004a]
- 1399 s-1 for D-glucose (N462H mutant isozyme PQQGDH-B, pH 7.0, 25°C); Escherichia coli [Sode 2002]
- 142 s-1 for L-arabinose (pH 7.5, 70°C, mutant enzyme Y156A); Thermus thermophilus [Kim 2016]
- 1440 s-1 for D-allose (pH 7.0, wild-type enzyme); Acinetobacter calcoaceticus [Igarashi 1999]
- 1450 s-1 for 3-O-methyl-D-glucose (pH 7.0, wild-type enzyme); Acinetobacter calcoaceticus [Igarashi 1999]
- 15 s-1 for xylitol (pH 7.5, 70°C, wild-type enzyme); Thermus thermophilus [Kim 2016]
- 154 s-1 for L-arabinose (pH 7.5, 70°C, mutant enzyme Y156K); Thermus thermophilus [Kim 2016]
- 1550 s-1 for D-glucose (pH 7.0, temperature not specified in the publication, wild-type enzyme); Acinetobacter calcoaceticus [Durand 2011]
- 160 s-1 for D-cellobiose (pH 7.5, 70°C, mutant enzyme Y156A); Thermus thermophilus [Kim 2016]
- 160 s-1 for D-galactose (pH 7.5, 70°C, mutant enzyme Y156A); Thermus thermophilus [Kim 2016]
- 160.5 s-1 for D-galactose (at pH 7.0 and 25°C); Gluconacetobacter diazotrophicus [Sara-Paez 2015]
- 1627 s-1 for D-mannose (pH 7.5, 70°C, wild-type enzyme); Thermus thermophilus [Kim 2016]
- 1659 s-1 for lactose (recombinant wild-type isozyme PQQGDH-B, pH 7.0); Acinetobacter calcoaceticus [Igarashi 2004a]
- 1659 s-1 for lactose (wild-type isozyme PQQGDH-B, pH 7.0, 25°C); Escherichia coli [Sode 2002]
- 167 s-1 for lactose (recombinant mutant D167E/N452T, pH 7.0); Acinetobacter calcoaceticus [Igarashi 2004a]
- 1681 s-1 for D-xylose (pH 7.5, 70°C, wild-type enzyme); Thermus thermophilus [Kim 2016]
- 170 s-1 for maltose (pH 7.5, 70°C, mutant enzyme Y156K); Thermus thermophilus [Kim 2016]
- 1724 s-1 for D-glucose (recombinant mutant D167E, pH 7.0); Acinetobacter calcoaceticus [Igarashi 2004a]
- 1755 s-1 for L-arabinose (pH 7.5, 70°C, wild-type enzyme); Thermus thermophilus [Kim 2016]
- 1779 s-1 for D-glucose (wild type enzyme, in 42 mM sodium phosphate buffer pH 7.5 at 37°C); Sorangium cellulosum [Hofer 2011]
- 1791 s-1 for D-glucose (N452T mutant isozyme PQQGDH-B, pH 7.0, 25°C); Escherichia coli [Sode 2002]
- 1791 s-1 for D-glucose (recombinant mutant N452T, pH 7.0); Acinetobacter calcoaceticus [Igarashi 2004a]
- 180.6 s-1 for 2-deoxy-D-glucose (at pH 7.0 and 25°C); Gluconacetobacter diazotrophicus [Sara-Paez 2015]
- 1800 s-1 for lactose (pH 7.0, mutant enzyme E277K); Acinetobacter calcoaceticus [Igarashi 1999]
- 181 s-1 for D-ribose (pH 7.5, 70°C, mutant enzyme Y156A); Thermus thermophilus [Kim 2016]
- 186 s-1 for D-cellobiose (pH 7.5, 70°C, mutant enzyme Y156K); Thermus thermophilus [Kim 2016]
- 186 s-1 for maltose (pH 7.5, 70°C, mutant enzyme Y156A); Thermus thermophilus [Kim 2016]
- 186.3 s-1 for D-glucose (at pH 7.0 and 25°C); Gluconacetobacter diazotrophicus [Sara-Paez 2015]
- 192 s-1 for D-glucose 6-phosphate (pH 7.5, 70°C, wild-type enzyme); Thermus thermophilus [Kim 2016]
- 193 s-1 for D-galactose (pH 7.5, 70°C, mutant enzyme Y156K); Thermus thermophilus [Kim 2016]
- 1930 s-1 for maltose (recombinant wild-type isozyme PQQGDH-B, pH 7.0); Acinetobacter calcoaceticus [Igarashi 2004a]
- 1930 s-1 for maltose (wild-type isozyme PQQGDH-B, pH 7.0, 25°C); Escherichia coli [Sode 2002]
- 1953 s-1 for alpha-D-lactose (pH 7.5, 70°C, wild-type enzyme); Thermus thermophilus [Kim 2016]
- 197 s-1 for D-glucosamine (pH 7.5, 70°C, wild-type enzyme); Thermus thermophilus [Kim 2016]
- 197.1 s-1 for D-glucose (mutant enzyme Q126E, in 42 mM sodium phosphate buffer pH 7.5 at 37°C); Sorangium cellulosum [Hofer 2011]
- 2.3 s-1 for maltose (in 50 mM Bis-Tris propane (pH 8.0), at 50°C); Pyrobaculum aerophilum [Sakuraba 2010]
- 2.5 s-1 for D-glucose (recombinant mutant H168C, pH 7.0); Acinetobacter calcoaceticus [Igarashi 2004a]
- 201 s-1 for D-xylose (pH 7.0, wild-type enzyme); Acinetobacter calcoaceticus [Igarashi 1999]
- 204 s-1 for D-xylose (pH 7.5, 70°C, mutant enzyme Y156K); Thermus thermophilus [Kim 2016]
- 215 s-1 for 3-O-methyl-D-glucose (recombinant mutant D167E/N452T, pH 7.0); Acinetobacter calcoaceticus [Igarashi 2004a]

Enzyme: EC 1.1.5.2: glucose 1-dehydrogenase (PQQ, quinone).

References:
[Geiger 1986] Geiger, O.; Goerisch, H. Crystalline quinoprotein glucose dehydrogenase from Acinetobacter calcoaceticus (1986), Biochemistry, 25, 6043-6048.
[Dokter 1986] Dokter, P.; Frank, J.; Duine, J.A. Purification and characterization of quinoprotein glucose dehydrogenase from Acinetobacter calcoaceticus L.M.D. 79.41 (1986), Biochem. J., 239, 163-167.
[Dokter 1987] Dokter, P.; Pronk, J.T.; van Schie, B.J.; van Dijken, J.P.; Duine, J.A. The in vivo and in vitro substrate specificity of quinoprotein glucose dehydrogenase of Acinetobacter calcoaceticus LMD79.41 (1987), FEMS Microbiol. Lett., 43, 195-200.
[Matsushita 1989b] Matsushita, K.; Shinagawa, E.; Adachi, O.; Ameyama, M. Quinoprotein D-glucose dehydrogenase of the Acinetobacter calcoaceticus respiratory chain: membrane-bound and soluble forms are different molecular species (1989), Biochemistry, 28, 6276-6280.
[Matsushita 1989c] Matsushita, K.; Shinagawa, E.; Adachi, O.; Ameyama, M. Quinoprotein D-glucose dehydrogenase in Acinetobacetr calcoaceticus LMD 79.41: purification and characterization of the membrane-bound enzyme distinct from the soluble enzyme (1989), Antonie van Leeuwenhoek, 56, 63-72.
[Matsushita 1982a] Matsushita, K.; Ameyama, M. D-Glucose dehydrogenase from Pseudomonas fluorescens, membrane-bound (1982), Methods Enzymol., 89, 149-154.
[Elias 2001] Elias, M.; Tanaka, M.; Sakai, M.; Toyama, H.; Matsushita, K.; Adachi, O.; Yamada, M. C-terminal periplasmic domain of Escherichia coli quinoprotein glucose dehydrogenase transfers electrons to ubiquinone (2001), J. Biol. Chem., 276, 48356-48361.
[Elias 2000] Elias, M.D.; Tanaka, M.; Izu, H.; Matsushita, K.; Adachi, O.; Yamada, M. Functions of amino acid residues in the active site of Escherichia coli pyrroloquinoline quinone-containing quinoprotein glucose dehydrogenase (2000), J. Biol. Chem., 275, 7321-7326.
[Yamada 1998] Yamada, M.; Inbe, H.; Tanaka, M.; Sumi, K.; Matsushita, K.; Adachi, O. Mutant isolation of the Escherichia coli quinoprotein glucose dehydrogenase and analysis of crucial residues Asp-730 and His-775 for its function (1998), J. Biol. Chem., 273, 22021-22027.
[Sode 1999] Sode, K.; Shirahane, M.; Yoshida, H. Construction and characterization of a linked-dimeric pyrroloquinoline quinone glucose dehydrogenase (1999), Biotechnol. Lett., 21, 707-710.
[Cozier 1999] Cozier, G.E.; Salleh, R.A.; Anthony, C. Characterization of the membrane quinoprotein glucose dehydrogenase from Escherichia coli and characterization of a site-directed mutant in which histidine-262 has been changed to tyrosine (1999), Biochem. J., 340, 639-647.
[Heuberger 2000] Heuberger, E.H.M.L.; Poolman, B. A spectroscopic assay for the analysis of carbohydrate transport reactions (2000), Eur. J. Biochem., 267, 228-234.
[Igarashi 1999] Igarashi, S.; Ohtera, T.; Yoshida, H.; Witarto, A.B.; Sode, K. Construction and characterization of mutant water-soluble PQQ glucose dehydrogenases with altered K(m) values--site-directed mutagenesis studies on the putative active site (1999), Biochem. Biophys. Res. Commun., 264, 820-824.
[Oubrie 1999b] Oubrie, A.; Rozeboom, H.J.; Dijkstra, B.W. Active-site structure of the soluble quinoprotein glucose dehydrogenase complexed with methylhydrazine: A covalent cofactor-inhibitor complex (1999), Proc. Natl. Acad. Sci. USA, 96, 11787-11791.
[Sode 2002] Sode, K.; Igarashi, S.; Morimoto, A.; Yoshida, H. Construction of engineered water-soluble PQQ glucose dehydrogenase with improved substrate specificity (2002), Biocatal. Biotransform., 20, 405-412.
[Okuda 2004] Okuda, J.; Sode, K. PQQ glucose dehydrogenase with novel electron transfer ability (2004), Biochem. Biophys. Res. Commun., 314, 793-797.
[James 2003] James, P.L.; Anthony, C. The metal ion in the active site of the membrane glucose dehydrogenase of Escherichia coli (2003), Biochim. Biophys. Acta, 1647, 200-205.
[Laurinavicius 2003] Laurinavicius, V.; Razumiene, J.; Kurtinaitiene, B.; Gureviciene, V.; Marcinkeviciene, L.; Bachmatova, I. Comparative characterization of soluble and membrane-bound PQQ-glucose dehydrogenases (2003), Biologia (Bratisl. ), 2, 31-34.
[Igarashi 2004a] Igarashi, S.; Hirokawa, T.; Sode, K. Engineering PQQ glucose dehydrogenase with improved substrate specificity. Site-directed mutagenesis studies on the active center of PQQ glucose dehydrogenase (2004), Biomol. Eng., 21, 81-89.
[Koh 2003] Koh, H.; Igarashi, S.; Sode, K. Surface charge engineering of PQQ glucose dehydrogenase for downstream processing (2003), Biotechnol. Lett., 25, 1695-1701.
[Tanaka 2005] Tanaka, S.; Igarashi, S.; Ferri, S.; Sode, K. Increasing stability of water-soluble PQQ glucose dehydrogenase by increasing hydrophobic interaction at dimeric interface (2005), BMC Biochem., 6, 1.
[Igarashi 2004b] Igarashi, S.; Sode, K. Construction and characterization of heterodimeric soluble quinoprotein glucose dehydrogenase (2004), J. Biochem. Biophys. Methods, 61, 331-338.
[Southall 2006] Southall, S.M.; Doel, J.J.; Richardson, D.J.; Oubrie, A. Soluble aldose sugar dehydrogenase from Escherichia coli: a highly exposed active site conferring broad substrate specificity (2006), J. Biol. Chem., 281, 30650-30659.
[Sakuraba 2010] Sakuraba, H.; Yokono, K.; Yoneda, K.; Watanabe, A.; Asada, Y.; Satomura, T.; Yabutani, T.; Motonaka, J.; Ohshima, T. Catalytic properties and crystal structure of quinoprotein aldose sugar dehydrogenase from hyperthermophilic archaeon Pyrobaculum aerophilum (2010), Arch. Biochem. Biophys., 502, 81-88.
[Hofer 2011] Hofer, M.; Boensch, K.; Greiner-Stoeffele, T.; Ballschmiter, M. Characterization and engineering of a novel pyrroloquinoline quinone dependent glucose dehydrogenase from Sorangium cellulosum So ce56 (2011), Mol. Biotechnol., 47, 253-261.
[Meyer 2013] Meyer, M.; Schweiger, P.; Deppenmeier, U. Effects of membrane-bound glucose dehydrogenase overproduction on the respiratory chain of Gluconobacter oxydans (2013), Appl. Microbiol. Biotechnol., 97, 3457-3466.
[Durand 2011] Durand, F.; Limoges, B.; Mano, N.; Mavre, F.; Miranda-Castro, R.; Saveant, J.M. Effect of substrate inhibition and cooperativity on the electrochemical responses of glucose dehydrogenase. Kinetic characterization of wild and mutant types (2011), J. Am. Chem. Soc., 133, 12801-12809.
[An 2016] An, R.; Moe, L.A. Regulation of pyrroloquinoline quinone-dependent glucose dehydrogenase activity in the model rhizosphere-dwelling bacterium Pseudomonas putida KT2440 (2016), Appl. Environ. Microbiol., 82, 4955-4964.
[Xue 2015] Xue, Q.; Wei, Z.; Sun, W.; Cui, F.; Yu, S.; Zhou, Q.; Liu, J. 2-Keto-D-gluconate-yielding membrane-bound D-glucose dehydrogenase from Arthrobacter globiformis C224: purification and characterization (2015), Molecules, 20, 846-862.
[Sara-Paez 2015] Sara-Paez, M.; Contreras-Zentella, M.; Gomez-Manzo, S.; Gonzalez-Valdez, A.A.; Gasca-Licea, R.; Mendoza-Hernandez, G.; Escamilla, J.E.; Reyes-Vivas, H. Purification and characterization of the membrane-bound quinoprotein glucose dehydrogenase of Gluconacetobacter diazotrophicus PAL 5 (2015), Protein J., 34, 48-59.
[Kim 2016] Kim, H.; Wang, J.; Lee, J.; Park, A.; Park, H.; Jeon, S. Biochemical and structural characterization of quinoprotein aldose sugar dehydrogenase from Thermus thermophilus HJ6 Mutational analysis of Tyr156 in the substrate-binding site (2016), Arch. Biochem. Biophys., 608, 20-26 .
[Oh 2020] Oh, Y.R.; Jang, Y.A.; Lee, S.S.; Kim, J.H.; Hong, S.H.; Han, J.J.; Eom, G.T. Enhancement of lactobionic acid productivity by homologous expression of quinoprotein glucose dehydrogenase in Pseudomonas taetrolens (2020), J. Agric. Food Chem., 68, 12336-12344 .